USP2: innate immunity interactions
Curated in InnateDB. Organism: Homo sapiens.

- USP2 physically associates with TBK1 (physical association). anti bait coimmunoprecipitation, monocyte, peripheral blood, PMID 25070846